Reaction: Dibromothymohydroquinone (MNXM167634) + NADP(+) (MNXM5) = H(+) (MNXM1) + dibromothymoquinone (MNXM50472) + NADPH (MNXM738702)
Mass and charge balanced.
Compounds:
- Dibromothymohydroquinone (MNXM167634; sabiorkM:18810), C10H12Br2O2, charge 0, SMILES CC1=C(Br)C(O)=C(C(C)C)C(Br)=C1O
- NADP(+) (MNXM5; chebi:58349), C21H25N7O17P3, charge -3, SMILES NC(=O)C1=CC=C[N+]([C@@H]2O[C@H](COP(=O)([O-])OP(=O)([O-])OC[C@H]3O[C@@H](N4C=NC5=C4N=CN=C5N)[C@H](OP(=O)([O-])[O-])[C@@H]3O)[C@@H](O)[C@H]2O)=C1
- H(+) (MNXM1; mnx:PROTON), H, charge 1, SMILES [H+]
- dibromothymoquinone (MNXM50472; chebi:19371), C10H10Br2O2, charge 0, SMILES CC1=C(Br)C(=O)C(C(C)C)=C(Br)C1=O
- NADPH (MNXM738702; chebi:57783), C21H26N7O17P3, charge -4, SMILES NC(=O)C1=CN([C@@H]2O[C@H](COP(=O)([O-])OP(=O)([O-])OC[C@H]3O[C@@H](N4C=NC5=C4N=CN=C5N)[C@H](OP(=O)([O-])[O-])[C@@H]3O)[C@@H](O)[C@H]2O)C=CC1

The same reaction in each source database:
- SABIO-RK: H+ + NADPH + Dibromothymoquinone = NADP+ + Dibromothymohydroquinone

Names: ferredoxin--NADP(+) reductase
EC numbers: 1.18.1.2 (ferredoxin--NADP(+) reductase)
Source identifiers: SABIO-RK 6506
MetaNetX MNXR132762
